Compound: Biapenem
KEGG compound C11268

[Properties]
- Formula: C15H18N4O4S
- Exact mass: 350.1049
- Mol weight: 350.40

[Comment]
- Same as: D01057

[Cross-references]
- CAS: 120410-24-4
- PubChem: 13445
- ChEBI: 3089
- J-GLOBAL: J550.678F
